Curated chemical-gene interactions, Comparative Toxicogenomics Database
Organism: organism not stated

The compound binds to protein:
- AR (PMID 25349334)

Compound: triphenylethylene (MeSH C037749)
